Complex: Nav1.5 voltage-gated sodium channel complex, SCN1B-SCN2B variant
Organism: Homo sapiens
Complex Portal accession: CPX-8669
Assembly: Heterotrimer

Voltage-gated sodium (Nav) channel required for the initiation and transmission of electrical impulses and carries Na+ inward across an excitable membrane. SNCA5 channels are found primarily in the heart. Rapid depolarization of the cardiac cell membrane results in the fast (within tenths of a microsecond) opening of Nav1.5 channels triggering the excitation-contraction coupling. The complex also helps determine the duration of the action potential, since some Nav1.5 channels may re-open during the plateau phase, generating a persistent, late inward current.

Properties: The heterotrimeric channel consists of a single pore-forming alpha subunit, a non-covalently linked beta1 or beta3 subunit, and a covalently disulfide-linked beta2 or beta4 subunit. The alpha-subunit has 24 transmembrane segments organized into four domains, each of which contains 6 segments (S1-S6). The first four segments (S1-S4) of each domain form the voltage-sensor domain, and S5, S6 and the pore-loop between them form the central pore through which Na+ ions travel down their electrochemical gradient..The intracellular ends of the four pore-lining S6 helices form an activation gate at the intracellular surface of the membrane whilst the loop connecting domains III and IV forms an inactivation gate.

Gene Ontology: voltage-gated sodium channel complex (GO:0001518); voltage-gated sodium channel activity (GO:0005248); membrane depolarization during action potential (GO:0086010)

Components:
1. SCN2B (Sodium channel regulatory subunit beta-2, UniProt O60939), 1 copy
2. SCN1B (Sodium channel regulatory subunit beta-1, UniProt Q07699), 1 copy
3. SCN5A (Sodium channel protein type 5 subunit alpha, UniProt Q14524), 1 copy

Disease: A bundle branch block refers to a defect of the heart's electrical conduction system in which the bundle branch may cease to conduct electrical impulses appropriately. This results in altered pathways for ventricular depolarization. Since the electrical impulse can no longer use the preferred pathway across the bundle branch, it may move instead through muscle fibers in a way that both slows the electrical movement and changes the directional propagation of the impulses. As a result, there is a loss of ventricular synchrony, ventricular depolarization is prolonged, and there may be a corresponding drop in cardiac output. When heart failure is present, a specialized pacemaker may be used to resynchronize the ventricles [EFO:0004138]; An autosomal dominant condition caused by mutation(s) in the SCN5A gene, encoding sodium channel protein type 5 subunit alpha. It is characterized by a prolonged QT interval that may result in torsade de pointes, ventricular fibrillation and/or sudden cardiac death [MONDO:0011377]; A genetically heterogeneous condition characterized by complete or incomplete right bundle branch block accompanied by ST elevation in leads V1-V3. There is a high incidence of ventricular arrhythmia that may result in sudden death [MONDO:0015263].; A constellation of signs and symptoms which may include syncope, fatigue, dizziness, and alternating periods of bradycardia and atrial tachycardia, which is caused by sinoatrial node dysfunction. [MONDO:0001823].; A rare, genetic, cardiac rhythm disease characterized by ventricular fibrillation in the absence of any structural or functional heart disease, or known repolarization abnormalities. The presence of J waves is associated with a higher risk of nocturnal ventricular fibrillation events and a higher risk of recurrence [MONDO:0100234].; A genetic form of heart disease that occurs when heart (cardiac) muscle becomes thin and weakened in at least one chamber of the heart, causing the open area of the chamber to become enlarged (dilated). As a result, the heart is unable to pump blood as efficiently as usual. To compensate, the heart attempts to increase the amount of blood being pumped through the heart, leading to further thinning and weakening of the cardiac muscle. Over time, this condition results in heart failure [MONDO:0016333].
Rhea reactions: RHEA:34963
Reactome: R-HSA-443632
Evidence: biological system reconstruction evidence based on paralogy evidence used in manual assertion (ECO:0005546)
References: PMID 22473783, PMID 22992729, PMID 30190309, PMID 20398673